Organism: Schizosaccharomyces pombe
Source: Gene Ontology annotations (PomBase)

Activated targets (1):
- atg1 (SPCC63.08c), autophagy serine/threonine protein kinase Atg1: target of protein serine/threonine kinase activator activity, direct assay, during or as part of macroautophagy, PMID 32909946

Protein: atg11
Regulator gene: SPAC7D4.04, autophagy associated protein kinase regulator Atg11
